Pathway: menaquinone biosynthesis
Organism: Rhodopseudomonas palustris (strain BisB5)

Class: Quinol/quinone metabolism

Sub-pathway: menaquinol from 1,4-dihydroxy-2-naphthoate
Step 2 of 2: Ubiquinone/menaquinone biosynthesis C-methyltransferase UbiE, gene ubiE (RPD_0211), UniProt Q13EN8, EC 2.1.1.163, 2.1.1.201
  a 2-demethylmenaquinol + S-adenosyl-L-methionine = a menaquinol + S-adenosyl-L-homocysteine + H(+) [RHEA:42640]
  a 2-methoxy-6-(all-trans-polyprenyl)benzene-1,4-diol + S-adenosyl-L-methionine = a 5-methoxy-2-methyl-3-(all-trans-polyprenyl)benzene-1,4-diol + S-adenosyl-L-homocysteine + H(+) [RHEA:28286]
  Function: Methyltransferase required for the conversion of demethylmenaquinol (DMKH2) to menaquinol (MKH2) and the conversion of 2-polyprenyl-6-methoxy-1,4-benzoquinol (DDMQH2) to 2-polyprenyl-3-methyl-6-methoxy-1,4-benzoquinol (DMQH2).
  Evidence for the pathway: by sequence model
